PI3K-Akt signaling
Homo sapiens pathway, WikiPathways WP4172
Classified as: mTOR signaling pathway; signaling pathway; cell cycle pathway; cell adhesion signaling pathway; phosphatidylinositol 3-kinase signaling pathway; cancer pathway; cancer

The PI3K-Akt signaling pathway can be activated by many types of cellular stimuli or toxic insults and regulates many fundamental cellular functions. Activated PI3K  phosphorylates AKT, thereby activating it. Once active, Akt controls a number of downstream cellular processes, including apoptosis, protein synthesis, metabolism, and cell cycle, by phosphorylating a range of substrates. Phosphorylation sites were added based on information from PhosphoSitePlus (R), www.phosphosite.org.

Proteins on this pathway have targeted assays available via the CPTAC Assay Portal

Interactions:
- Hypoxia leads to DDIT4
- DDIT4 leads to TSC2 {P at Ser939, P at Thr1462}:TSC1 complex
- TSC2 {P at Ser939, P at Thr1462}:TSC1 complex inhibits RHEB
- RHEB leads to MLST8:MTOR:RPTOR complex
- MLST8:MTOR:RPTOR complex inhibits EIF4EBP1 {P at Thr46, P at Thr70, P at Ser65, P at Thr37}
- MLST8:MTOR:RPTOR complex leads to (RPS6KB1 {P at Thr412}, RPS6KB2)
- EIF4EBP1 {P at Thr46, P at Thr70, P at Ser65, P at Thr37} inhibits (EIF4E, EIF4E2, EIF4E1B)
- (RPS6KB1 {P at Thr412}, RPS6KB2) leads to RPS6 {P at Ser236, P at Ser235}
- (RPS6KB1 {P at Thr412}, RPS6KB2) leads to EIF4B {P at Ser406}
- RPS6 {P at Ser236, P at Ser235} leads to Protein synthesis
- EIF4B {P at Ser406} leads to Protein synthesis
- ECM (COL4A2, CHAD, TNR, COL4A5, LAMB3, COMP, COL1A2, FN1, THBS2, COL6A3, RELN, LAMC3, LAMC2, LAMB1, COL4A6, TNC, COL6A6, LAMA4, COL4A1, LAMA3, LAMC1, LAMB2, THBS4, COL2A1, THBS3, LAMA5, IBSP, COL6A2, VWF, TNXB, TNN, SPP1, LAMA2, COL6A1, LAMA1, VTN, THBS1, COL1A1, COL4A3, COL6A5, COL4A4, LAMB4, COL9A1, COL9A2, COL9A3) binds ITGA5:ITGB7:ITGB4:ITGA7:ITGB6:ITGA2B:ITGA9:ITGA2:ITGA1:ITGA3:ITGA8:ITGA10:ITGAV:ITGA6:ITGB1:ITGB5:ITGB3:ITGB8:ITGA4:ITGA11 complex
- AMP leads to PRKAA1:PRKAA2 complex
- PRKAA1:PRKAA2 complex leads to TSC2 {P at Ser939, P at Thr1462}:TSC1 complex
- EIF4E2 leads to Protein synthesis
- STK11 leads to PRKAA1:PRKAA2 complex
- PTK2 leads to (PIK3CA, PIK3R1, PIK3R2, PIK3CB, PIK3CD, PIK3R3)
- Growth factor (EFNA1, FGF1, FGF11, FGF10, EFNA2, EGF, FGF12, CSF1, ANGPT4, ANGPT2, ANGPT1, VEGFA, EFNA3, EFNA4, EFNA5, FGF14, FGF5, FGF19, FGF17, FGF18, FGF2, FGF3, FGF4, FGF6, FGF7, FGF8, FGF9, VEGFD, HGF, IGF1, IGF2, INS, KITLG, Kik1b4, FLT3LG, VEGFC, VEGFB, PDGFB, PGF, PDGFA, NGF, PDGFC, FGF21, FGF23, FGF22, PDGFD, FGF20, FGF13, NTF3, NTF4, BDNF, TGFA) binds RTK (FGFR2, KDR, INSR, FGFR3, IGF1R, KIT, FGFR1, EPHA2, EGFR, CSF1R, FGFR4, FLT1, FLT4, NGFR, MET, PDGFRA, PDGFRB, TEK, FLT3, NTRK1, NTRK2)
- RTK (FGFR2, KDR, INSR, FGFR3, IGF1R, KIT, FGFR1, EPHA2, EGFR, CSF1R, FGFR4, FLT1, FLT4, NGFR, MET, PDGFRA, PDGFRB, TEK, FLT3, NTRK1, NTRK2) leads to GRB2
- RTK (FGFR2, KDR, INSR, FGFR3, IGF1R, KIT, FGFR1, EPHA2, EGFR, CSF1R, FGFR4, FLT1, FLT4, NGFR, MET, PDGFRA, PDGFRB, TEK, FLT3, NTRK1, NTRK2) leads to IRS1
- GRB2 leads to (SOS1, SOS2)
- (SOS1, SOS2) leads to (NRAS, KRAS, HRAS)
- (NRAS, KRAS, HRAS) leads to RAF1
- (NRAS, KRAS, HRAS) leads to (PIK3CA, PIK3R1, PIK3R2, PIK3CB, PIK3CD, PIK3R3)
- RAF1 leads to (MAP2K2, MAP2K1)
- (MAP2K2, MAP2K1) leads to (MAPK1, MAPK3)
- (MAPK1, MAPK3) leads to ([Angiogenesis], [Cell proliferation], [DNA repair])
- IRS1 leads to (PIK3CA, PIK3R1, PIK3R2, PIK3CB, PIK3CD, PIK3R3)
- (PPP2CB, PPP2CA, PPP2R2A, PPP2R5D, PPP2R5B, PPP2R2B, PPP2R1B, PPP2R3B, PPP2R3A, PPP2R5C, PPP2R5E, PPP2R2C, PPP2R1A, PPP2R2D, PPP2R5A, PPP2R3C) inhibits PRKAA1:PRKAA2 complex
- (PPP2CB, PPP2CA, PPP2R2A, PPP2R5D, PPP2R5B, PPP2R2B, PPP2R1B, PPP2R3B, PPP2R3A, PPP2R5C, PPP2R5E, PPP2R2C, PPP2R1A, PPP2R2D, PPP2R5A, PPP2R3C) inhibits (AKT1 {P at Thr308, P at Thr450, P at Ser473}, AKT3 {P at Thr305}, AKT2 {P at Thr309})
- (AKT1 {P at Thr308, P at Thr450, P at Ser473}, AKT3 {P at Thr305}, AKT2 {P at Thr309}) inhibits TSC2 {P at Ser939, P at Thr1462}:TSC1 complex
- (AKT1 {P at Thr308, P at Thr450, P at Ser473}, AKT3 {P at Thr305}, AKT2 {P at Thr309}) leads to NOS3
- (AKT1 {P at Thr308, P at Thr450, P at Ser473}, AKT3 {P at Thr305}, AKT2 {P at Thr309}) -- BRCA1 {P at Thr509, P at Ser694}
- (AKT1 {P at Thr308, P at Thr450, P at Ser473}, AKT3 {P at Thr305}, AKT2 {P at Thr309}) inhibits GSK3B {P at Ser9}
- (AKT1 {P at Thr308, P at Thr450, P at Ser473}, AKT3 {P at Thr305}, AKT2 {P at Thr309}) inhibits (CDKN1B {P at Thr157}, CDKN1A {P at Ser146, P at Thr145})
- (AKT1 {P at Thr308, P at Thr450, P at Ser473}, AKT3 {P at Thr305}, AKT2 {P at Thr309}) inhibits FOXO3 {P at Ser253, P at Thr32}
- (AKT1 {P at Thr308, P at Thr450, P at Ser473}, AKT3 {P at Thr305}, AKT2 {P at Thr309}) inhibits BAD {P at Ser99}
- (AKT1 {P at Thr308, P at Thr450, P at Ser473}, AKT3 {P at Thr305}, AKT2 {P at Thr309}) inhibits CASP9 {P at Ser196}
- (AKT1 {P at Thr308, P at Thr450, P at Ser473}, AKT3 {P at Thr305}, AKT2 {P at Thr309}) leads to (ATF2, CREB3, CREB1 {P at Ser119}, ATF4, CREB3L2, CREB3L3, ATF6B, CREB3L1, CREB3L4, CREB5)
- (AKT1 {P at Thr308, P at Thr450, P at Ser473}, AKT3 {P at Thr305}, AKT2 {P at Thr309}) leads to IKBKG
- (AKT1 {P at Thr308, P at Thr450, P at Ser473}, AKT3 {P at Thr305}, AKT2 {P at Thr309}) leads to MDM2 {P at Ser188, P at Ser186, P at Ser166}
- NOS3 leads to Nitric oxide
- Nitric oxide leads to ([Angiogenesis], [Cell proliferation], [DNA repair]) (dashed line)
- BRCA1 {P at Thr509, P at Ser694} leads to ([Angiogenesis], [Cell proliferation], [DNA repair]) (dashed line)
- GSK3B {P at Ser9} inhibits (GYS2, GYS1 {P at Ser653, P at Ser645})
- GSK3B {P at Ser9} inhibits MYC {P at Ser77, P at Thr73}
- GSK3B {P at Ser9} inhibits CCND1
- (GYS2, GYS1 {P at Ser653, P at Ser645}) leads to Metabolism
- MYC {P at Ser77, P at Thr73} leads to Cell cycle progression
- (CDKN1B {P at Thr157}, CDKN1A {P at Ser146, P at Thr145}) inhibits (CCND2, CCNE1, CCNE2, CDK2, CDK4, CDK6, CCND1, CCND3)
- (CCND2, CCNE1, CCNE2, CDK2, CDK4, CDK6, CCND1, CCND3) leads to Cell cycle progression
- FOXO3 {P at Ser253, P at Thr32} -> (PCK1, PCK2, G6PC (G6PC1), G6PC2, G6PC3) (transcription/translation)
- FOXO3 {P at Ser253, P at Thr32} inhibits CCND1
- FOXO3 {P at Ser253, P at Thr32} -> (RBL2, CDKN1B) (transcription/translation)
- FOXO3 {P at Ser253, P at Thr32} -> (FASLG, BCL2L11) (transcription/translation)
- (PCK1, PCK2, G6PC (G6PC1), G6PC2, G6PC3) leads to Metabolism
- (RBL2, CDKN1B) leads to Cell cycle progression
- (FASLG, BCL2L11) leads to Cell survival
- BAD {P at Ser99} -> (BCL2, BCL2L1) (transcription/translation)
- (BCL2, BCL2L1) leads to Cell survival
- CASP9 {P at Ser196} leads to Cell survival
- (ATF2, CREB3, CREB1 {P at Ser119}, ATF4, CREB3L2, CREB3L3, ATF6B, CREB3L1, CREB3L4, CREB5) -> (BCL2, MCL1 (ADAMTSL4-AS1)) (transcription/translation)
- (BCL2, MCL1 (ADAMTSL4-AS1)) leads to Cell survival
- MDM2 {P at Ser188, P at Ser186, P at Ser166} inhibits TP53
- TP53 leads to Cell survival
- Pathogen-associated molecular patterns (PAMPS) binds (TLR2, TLR4)
- (TLR2, TLR4) leads to RAC1
- RAC1 leads to (PIK3CA, PIK3R1, PIK3R2, PIK3CB, PIK3CD, PIK3R3)
- SYK leads to CD19 {P}
- Antigen binds BCR (LOC102723407)
- PIP2 leads to PIP3 (inhibited by PTEN; catalysed by (PIK3CA, PIK3R1, PIK3R2, PIK3CB, PIK3CD, PIK3R3), (PIK3R5, PIK3CG, PIK3R6))
- PIP3 leads to PDPK1
- PIP3 leads to (AKT1 {P at Thr308, P at Thr450, P at Ser473}, AKT3 {P at Thr305}, AKT2 {P at Thr309})
- PDPK1 leads to (RPS6KB1 {P at Thr412}, RPS6KB2)
- PDPK1 leads to PRKCA
- PDPK1 leads to (PKN1 {P at Ser773, P at Thr774}, PKN2, PKN3)
- PDPK1 leads to (C8orf44-SGK3, SGK1 {P at Thr256}, SGK2, SGK3 {P at Thr320})
- PDPK1 leads to (AKT1 {P at Thr308, P at Thr450, P at Ser473}, AKT3 {P at Thr305}, AKT2 {P at Thr309})
- PRKCA leads to Glucose uptake Vesicle transport
- (PKN1 {P at Ser773, P at Thr774}, PKN2, PKN3) leads to Actin reorganization
- (C8orf44-SGK3, SGK1 {P at Thr256}, SGK2, SGK3 {P at Thr320}) leads to Survival signal, Growth and proliferation
- CD19 {P}:PIK3AP1 complex leads to (PIK3CA, PIK3R1, PIK3R2, PIK3CB, PIK3CD, PIK3R3)
- Cytokine (CSF3, EPO, IFNA1, CSH1, IFNA4, IFNA2, IFNA5, IFNA6, IFNA7, IFNA8, IFNA10, IFNA14, IFNB1, IL2, OSM, PRL, IFNA13, CSH2, GH1, GH2, IFNA16, IFNA17, IFNA21, IL3, IL4, IL6, IL7) binds Cytokine receptor (IL3RA, IL2RB, IFNAR1, OSMR, PRLR, IL7R, IL6R, CSF3R, IL2RA, EPOR, IL4R, IL2RG, IFNAR2, GHR)
- (JAK3, JAK2, JAK1) leads to (PIK3CA, PIK3R1, PIK3R2, PIK3CB, PIK3CD, PIK3R3)
- THEM4 inhibits (AKT1 {P at Thr308, P at Thr450, P at Ser473}, AKT3 {P at Thr305}, AKT2 {P at Thr309})
- (PHLPP1, PHLPP2) inhibits (AKT1 {P at Thr308, P at Thr450, P at Ser473}, AKT3 {P at Thr305}, AKT2 {P at Thr309})
- GBy (GNB2, GNB1, GNB4, GNGT1, GNG10, GNG12, GNB3, GNG2, GNG3, GNG4, GNG5, GNG7, GNG8, GNGT2, GNG13, GNG11) leads to (PIK3R5, PIK3CG, PIK3R6)
- CDC37:HSP90AB1:HSP90AA1:HSP90B1 complex leads to (AKT1 {P at Thr308, P at Thr450, P at Ser473}, AKT3 {P at Thr305}, AKT2 {P at Thr309})
- (TCL1A, Mtcp1, TCL1B) leads to (AKT1 {P at Thr308, P at Thr450, P at Ser473}, AKT3 {P at Thr305}, AKT2 {P at Thr309})
- (IKBKB {P at Ser177, P at Ser181}, IKBKG, CHUK) leads to (NFKB1, RELA)
- (NFKB1, RELA) -> (BCL2L1, MYB) (transcription/translation)
- (BCL2L1, MYB) leads to Cell survival
- Chemokines, hormones, neurotransmitters binds GPCR (CHRM1, LPAR1, F2R, CHRM2, LPAR5, LPAR2, LPAR3, LPAR6, LPAR4)

Also drawn, without a connecting line: GNB5

Genes and proteins (341): GYS2, CCND2, CCNE1, CCNE2, GYS1, TSC2, ITGA5, TSC1, PIK3CA, CSF3, GRB2, JAK3, JAK2, EPO, COL4A2, CHAD, ITGB7, TNR, COL4A5, LAMB3, IFNA1, CSH1, COMP, COL1A2, ITGB4, FN1, THBS2, IL3RA, PIK3R1, COL6A3, AKT1, RELN, PTK2, LAMC3, IL2RB, IFNA4, LAMC2, IFNAR1, LAMB1, ITGA7, ITGB6, ITGA2B, ITGA9, ITGA2, PIK3R2, COL4A6, ITGA1, OSMR, DDIT4, ITGA3, TNC, COL6A6, LAMA4, ITGA8, COL4A1, LAMA3, LAMC1, LAMB2, THBS4, COL2A1, JAK1, PIK3CB, THBS3, ITGA10, ITGAV, PRLR, IL7R, ITGA6, LAMA5, IL6R, ITGB1, IBSP, COL6A2, VWF, TNXB, ITGB5, TNN, SPP1, PTEN, LAMA2, CSF3R, IL2RA, EPOR, COL6A1, IL4R, LAMA1, SOS1, ITGB3, PIK3CD, ITGB8, VTN, THBS1, AKT3, COL1A1, COL4A3, PIK3R3, COL6A5, IL2RG, IFNA2, IFNAR2, COL4A4, AKT2, ITGA4, GHR, ITGA11, PIK3R5, EFNA1, FGF1, FGF11, FGF10, EFNA2, EGF, FGF12, CSF1, ANGPT4, ANGPT2, ANGPT1, VEGFA, EFNA3, EFNA4, EFNA5, FGF14, FGF5, FGF19, FGF17, FGF18, FGF2, FGF3, FGF4, FGF6, FGF7, FGF8, FGF9, VEGFD, HGF, IGF1, IGF2, INS, KITLG, FLT3LG, VEGFC, VEGFB, PDGFB, PGF, PDGFA, NGF, PDGFC, FGF21, FGF23, FGF22, PDGFD, FGF20, FGF13, FGFR2, KDR, INSR, FGFR3, IGF1R, KIT, FGFR1, EPHA2, EGFR, CSF1R, FGFR4, FLT1, FLT4, NGFR, MET, PDGFRA, PDGFRB, TEK, IFNA5, IFNA6, IFNA7, IFNA8, IFNA10, IFNA14, IFNB1, IL2, OSM, PRL, IFNA13, CHRM1, LPAR1, F2R, CHRM2, LPAR5, LPAR2, LPAR3, LPAR6, LPAR4, GNB2, GNB1, GNB4, GNGT1, GNG10, GNG12, GNB3, GNG2, GNG3, GNG4, GNG5, GNG7, GNG8, GNGT2, GNG13, GNG11, PIK3CG, NRAS, KRAS, HRAS, PRKAA1, PRKAA2, MLST8, RHEB, MTOR, RPTOR, THEM4, CDC37, HSP90AB1, PHLPP1, TCL1A, PDPK1, PPP2CB, PPP2CA, PPP2R2A, PPP2R5D, PPP2R5B, PPP2R2B, PPP2R1B, PPP2R3B, PPP2R3A, PPP2R5C, PPP2R5E, PPP2R2C, PPP2R1A, PPP2R2D, PPP2R5A, PPP2R3C, HSP90AA1, HSP90B1, PHLPP2, MTCP1, TCL1B, RAF1, MAP2K2, MAP2K1, MAPK1, MAPK3, GSK3B, FOXO3, IKBKB, BAD, CASP9, MDM2, IKBKG, CDKN1B, CDKN1A, ATF2, CREB3, CREB1, ATF4, CREB3L2, CREB3L3, ATF6B, CREB3L1, CREB3L4, CREB5, RPS6KB1, RPS6KB2, EIF4EBP1, EIF4B, RPS6, EIF4E, EIF4E2, EIF4E1B, IRS1, PIK3R6, CSH2, GH1, GH2, IFNA16, IFNA17, IFNA21, IL3, IL4, IL6, IL7, GNB5, CD19, PIK3AP1, LOC102723407, SYK, TLR2, TLR4, RAC1, SOS2, LAMB4, COL9A1, COL9A2, COL9A3, TP53, CHUK, NFKB1, RELA, BCL2L1, MYB, NTF3, NTF4, BDNF, TGFA, FLT3, NTRK1, NTRK2, STK11, BCL2, ADAMTSL4-AS1, RBL2, FASLG, BCL2L11, CDK2, CDK4, CDK6, CCND1, CCND3, PCK1, PCK2, G6PC1, G6PC2, G6PC3, MYC, BRCA1, NOS3, PRKCA, PKN1, PKN2, PKN3, C8orf44-SGK3, SGK1, SGK2, SGK3

Metabolites: PIP2 (CHEBI:18348), Nitric oxide (HMDB0003378), PIP3 (HMDB0004249), AMP (CHEBI:16027)

Linked pathways: Chemokine signaling pathway; VEGF signaling pathway; FoxO signaling pathway; Angiogenesis; Apoptosis; Glycolysis and gluconeogenesis; Cell cycle; Cell proliferation; Insulin signaling pathway; JAK/STAT signaling pathway; mTOR signaling pathway; Focal adhesion; ErbB signaling pathway; Toll-like receptor signaling pathway; DNA repair; B cell receptor signaling pathway; MAPK signaling pathway
Notes on components:
- GYS2: SOS1; son of sevenless homolog 1 (Drosophila)
- CCND2: SOS1; son of sevenless homolog 1 (Drosophila)
- CCNE1: SOS1; son of sevenless homolog 1 (Drosophila)
- CCNE2: SOS1; son of sevenless homolog 1 (Drosophila)
- GYS1 {P at Ser653, P at Ser645}: SOS1; son of sevenless homolog 1 (Drosophila)
- GRB2: GRB2; growth factor receptor-bound protein 2
- JAK3: CAV3; caveolin 3
- JAK2: CAV2; caveolin 2
- PTK2: DOCK1; dedicator of cyto-kinesis
- JAK1: CAV1; caveolin 1 caveolae protein 22kD
- SOS1: SOS1; son of sevenless homolog 1 (Drosophila)
- NRAS: SOS1; son of sevenless homolog 1 (Drosophila)
- KRAS: SOS1; son of sevenless homolog 1 (Drosophila)
- HRAS: SOS1; son of sevenless homolog 1 (Drosophila)
- RAF1: SOS1; son of sevenless homolog 1 (Drosophila)
- MAP2K2: SOS1; son of sevenless homolog 1 (Drosophila)
- MAP2K1: SOS1; son of sevenless homolog 1 (Drosophila)
- MAPK1: SOS1; son of sevenless homolog 1 (Drosophila)
- MAPK3: SOS1; son of sevenless homolog 1 (Drosophila)
- GSK3B {P at Ser9}: SOS1; son of sevenless homolog 1 (Drosophila)
- FOXO3 {P at Ser253, P at Thr32}: SOS1; son of sevenless homolog 1 (Drosophila)
- IKBKB {P at Ser177, P at Ser181}: SOS1; son of sevenless homolog 1 (Drosophila)
- BAD {P at Ser99}: SOS1; son of sevenless homolog 1 (Drosophila)
- CASP9 {P at Ser196}: SOS1; son of sevenless homolog 1 (Drosophila)
- MDM2 {P at Ser188, P at Ser186, P at Ser166}: SOS1; son of sevenless homolog 1 (Drosophila)
- IKBKG: SOS1; son of sevenless homolog 1 (Drosophila)
- CDKN1B {P at Thr157}: SOS1; son of sevenless homolog 1 (Drosophila)
- CDKN1A {P at Ser146, P at Thr145}: SOS1; son of sevenless homolog 1 (Drosophila)
- SOS2: SOS1; son of sevenless homolog 1 (Drosophila)
- TP53: SOS1; son of sevenless homolog 1 (Drosophila)
- CHUK: SOS1; son of sevenless homolog 1 (Drosophila)
- NFKB1: SOS1; son of sevenless homolog 1 (Drosophila)
- RELA: SOS1; son of sevenless homolog 1 (Drosophila)
- BCL2L1: SOS1; son of sevenless homolog 1 (Drosophila)
- MYB: SOS1; son of sevenless homolog 1 (Drosophila)
- BCL2: SOS1; son of sevenless homolog 1 (Drosophila)
- MCL1 (ADAMTSL4-AS1): SOS1; son of sevenless homolog 1 (Drosophila)
- RBL2: SOS1; son of sevenless homolog 1 (Drosophila)
- CDKN1B: SOS1; son of sevenless homolog 1 (Drosophila)
- FASLG: SOS1; son of sevenless homolog 1 (Drosophila)
- BCL2L11: SOS1; son of sevenless homolog 1 (Drosophila)
- CDK2: SOS1; son of sevenless homolog 1 (Drosophila)
- CDK4: SOS1; son of sevenless homolog 1 (Drosophila)
- CDK6: SOS1; son of sevenless homolog 1 (Drosophila)
- CCND1: SOS1; son of sevenless homolog 1 (Drosophila)
- CCND3: SOS1; son of sevenless homolog 1 (Drosophila)
- PCK1: SOS1; son of sevenless homolog 1 (Drosophila)
- PCK2: SOS1; son of sevenless homolog 1 (Drosophila)
- G6PC (G6PC1): SOS1; son of sevenless homolog 1 (Drosophila)
- G6PC2: SOS1; son of sevenless homolog 1 (Drosophila)
- G6PC3: SOS1; son of sevenless homolog 1 (Drosophila)
- MYC {P at Ser77, P at Thr73}: SOS1; son of sevenless homolog 1 (Drosophila)
- BRCA1 {P at Thr509, P at Ser694}: SOS1; son of sevenless homolog 1 (Drosophila)
- NOS3: SOS1; son of sevenless homolog 1 (Drosophila)
References:
- Duronio V (2008) The life of a cell: apoptosis regulation by the PI3K/PKB pathway. Biochem J. PMID 18842113
- Lemmon MA et al. (2010) Cell signaling by receptor tyrosine kinases. Cell. PMID 20602996
- Kim D et al. (2002) Akt: versatile mediator of cell survival and beyond. J Biochem Mol Biol. PMID 16248975
- Blume-Jensen P et al. (2001) Oncogenic kinase signalling. Nature. PMID 11357143
- Georgescu MM (2010) PTEN Tumor Suppressor Network in PI3K-Akt Pathway Control. Genes Cancer. PMID 21779440
- Engelman JA et al. (2006) The evolution of phosphatidylinositol 3-kinases as regulators of growth and metabolism. Nat Rev Genet. PMID 16847462
- Kikani CK et al. (2005) "New"-clear functions of PDK1: beyond a master kinase in the cytosol? J Cell Biochem. PMID 16187290
- Song G et al. (2005) The activation of Akt/PKB signaling pathway and cell survival. J Cell Mol Med. PMID 15784165
- Wymann MP et al. (1998) Structure and function of phosphoinositide 3-kinases. Biochim Biophys Acta. PMID 9838078
- Noguchi M et al. (2007) Proto-oncogene TCL1: more than just a coactivator for Akt. FASEB J. PMID 17360849
- Richardson CJ et al. (2004) PI3-kinase and TOR: PIKTORing cell growth. Semin Cell Dev Biol. PMID 15209374
- Osaki M et al. (2004) PI3K-Akt pathway: its functions and alterations in human cancer. Apoptosis. PMID 15505410
- Zhang X et al. (2011) Akt, FoxO and regulation of apoptosis. Biochim Biophys Acta. PMID 21440011
- Hers I et al. (2011) Akt signalling in health and disease. Cell Signal. PMID 21620960
- Walker KS et al. (1998) Activation of protein kinase B beta and gamma isoforms by insulin in vivo and by 3-phosphoinositide-dependent protein kinase-1 in vitro: comparison with protein kinase B alpha. Biochem J. PMID 9512493
- West KA et al. (2002) Activation of the PI3K/Akt pathway and chemotherapeutic resistance. Drug Resist Updat. PMID 12531180
- Koyasu S (2003) The role of PI3K in immune cells. Nat Immunol. PMID 12660731
- Skaper SD (2012) The neurotrophin family of neurotrophic factors: an overview. Methods Mol Biol. PMID 22367796
- Moelling K et al. (2002) Regulation of Raf-Akt Cross-talk. J Biol Chem. PMID 12048182
- Okkenhaug K et al. (2003) PI3K in lymphocyte development, differentiation and activation. Nat Rev Immunol. PMID 12669022
- Hornbeck PV et al. (2015) PhosphoSitePlus, 2014: mutations, PTMs and recalibrations. Nucleic Acids Res. PMID 25514926